# BTD
Type: synthetic organic

Targets:
TRPC5 [TRPC5] (activator, activation; pEC50 5.9; human; PMID 28807145)
TRPC5 [TRPC5] (activator, activation; pEC50 5.8; human; PMID 28807145)